Heme O biosynthesis in Prochlorococcus marinus (strain NATL1A)

Class: Porphyrin-containing compound metabolism

Sub-pathway: heme O from protoheme
Step 1 of 1: Protoheme IX farnesyltransferase, gene ctaB (NATL1_05021), UniProt A2C0Q4, EC 2.5.1.141
  heme b + (2E,6E)-farnesyl diphosphate + H2O = Fe(II)-heme o + diphosphate [RHEA:28070]
  Location: Cell inner membrane; Multi-pass membrane protein
  Function: Converts heme B (protoheme IX) to heme O by substitution of the vinyl group on carbon 2 of heme B porphyrin ring with a hydroxyethyl farnesyl side group.
  Evidence for the pathway: by sequence model
